Caption: Those 57 metabolites enrich metabolic pathways with differential changes within the urine. The metabolic pathways were arranged by topology/enrichment analysis (x-/y-axes, separately), where x- and y-axes displayed pathway impact scores and p values separately. Circles have been colored according to specific p values, while circle size indicates the impact of the pathway.
Paper: UPLC/Q-TOF MS-Based Urine Metabonomics Study to Identify Diffuse Axonal Injury Biomarkers in Rat. Peng Zhang, et al. Dis Markers. 2022;2022:2579489. PMC9519327, F4
Pathway figure: UPLC/Q-TOF MS-Based Urine Metabonomics Study to Identify Diffuse Axonal Injury Biomarkers in Rat
